A biochemical reaction

Equation
2-Methylquinoline-3,4-diol + Oxygen <=> N-Acetylanthranilate + CO

Compounds
* Oxygen (C00007, O2)
* CO (C00237, CO)
* 2-Methylquinoline-3,4-diol (C06331, C10H9NO2)
* N-Acetylanthranilate (C06332, C9H9NO3)

Substrate-product pairs
* 2-Methylquinoline-3,4-diol / N-Acetylanthranilate (RC01285)

Name of this reaction: 2-methylquinoline-3,4-diol 2,4-dioxygenase (carbon monoxide-forming)
KEGG reaction R05155

Enzymes
* 3-hydroxy-2-methylquinolin-4-one 2,4-dioxygenase (EC 1.13.11.48)
